Equation: keto-D-tagatose 6-phosphate = keto-D-fructose 6-phosphate
Left side:
- keto-D-tagatose 6-phosphate [keto-D-tagatose 6-phosphate(2−)]: CHEBI:134283; formula C6H11O9P, charge -2; SMILES O=C(CO)[C@@H](O)[C@@H](O)[C@H](O)COP(=O)([O-])[O-]
Right side:
- keto-D-fructose 6-phosphate [D-fructose 6-phosphate(2−)]: CHEBI:57579; formula C6H11O9P, charge -2; SMILES O=C(CO)[C@@H](O)[C@H](O)[C@H](O)COP(=O)([O-])[O-]
Reaction SMILES (left to right): O=C(CO)[C@@H](O)[C@@H](O)[C@H](O)COP(=O)([O-])[O-]>>O=C(CO)[C@@H](O)[C@H](O)[C@H](O)COP(=O)([O-])[O-]
Status: approved, chemically balanced.

Enzymes curated in Swiss-Prot (1 proteins, 1 organisms):
- Agrobacterium fabrum (strain C58 / ATCC 33970) (Agrobacterium tumefaciens (strain C58)): Atu3167 (A9CES6; experimental; PMID:26472925)

Literature: PMID:26472925

Enzyme classification: EC 5.1.3.40, D-tagatose 6-phosphate 4-epimerase
Cross-references: KEGG R11623; MetaCyc RXN-18477
Rhea entry RHEA:51712.
